TRIT1 (tRNA isopentenyltransferase 1)
Signalling relations curated in SPIKE. Organism: Homo sapiens.

Upstream: ATR regulates (effect not stated) TRIT1 by phosphorylation. Stokes et al (Comb Lab) [Stokes 2007, PMID 18077418]
Interacts with: HGH1 (Y2H) [PMID 17145710]